Organism: Homo sapiens
Source: miRTarBase
Content: experimentally tested microRNA to target interactions; genes are those of the organism named

Weak evidence from HITS-CLIP, PMID 19536157 (20):
- ADAMTS17 (ADAM metallopeptidase with thrombospondin type 1 motif 17)
- ARHGAP19 (Rho GTPase activating protein 19)
- CGN (cingulin)
- DCLK3 (doublecortin like kinase 3)
- ELMO1 (engulfment and cell motility 1)
- FADS1 (fatty acid desaturase 1)
- LURAP1 (leucine rich adaptor protein 1)
- MED28 (mediator complex subunit 28)
- MOB3A (MOB kinase activator 3A)
- OAF (out at first homolog)
- PPARGC1B (PPARG coactivator 1 beta)
- PTPN11 (protein tyrosine phosphatase non-receptor type 11)
- RASL10A (RAS like family 10 member A)
- SHISA4 (shisa family member 4)
- SKOR1 (SKI family transcriptional corepressor 1)
- SLC22A12 (solute carrier family 22 member 12)
- SRD5A1 (steroid 5 alpha-reductase 1)
- UBAP2L (ubiquitin associated protein 2 like)
- UTP4 (UTP4 small subunit processome component)
- VTI1A (vesicle transport through interaction with t-SNAREs 1A)

Weak evidence from HITS-CLIP, PMID 21572407 (1):
IGF2BP1

Weak evidence from HITS-CLIP, PMID 23313552 (4):
- NEO1 (neogenin 1)
- KCNK10 (potassium two pore domain channel subfamily K member 10)
- COBLL1 (cordon-bleu WH2 repeat protein like 1)
- SLC43A3 (solute carrier family 43 member 3)

Weak evidence from HITS-CLIP, PMID 23824327 (51):
AAK1, AGO3, ALDH1A2, AMDHD2, ARL5C, CACNA1A, CHCHD5, CNTROB, DOK6, DVL1, EPPIN, EPPIN-WFDC6, FAM181B, FBXL2, FBXL20, FNBP1L, FOSL2, FZD2, GABARAPL3, GLI2, GSTM5, ISG20L2, KLHL12, LRFN1, MDGA1,
MRPS27, MSRB1, MTG2, MYLK3, NR2F2, OXSR1, PDE12, PHETA2, PHF8, PIAS4, QTMAN, RAB40B, RABL3, RNF115, RPH3AL, SP1, SRRM4, STX7, SUCLG2, TMEM245, TSC22D2, TWIST1, ZNF557, ZNF638, ZNF740,
ZNF793

Weak evidence from HITS-CLIP, PMID 27418678 (1):
CD82

Weak evidence from PAR-CLIP, HITS-CLIP, PMID 21572407 (1):
RAD23B

Weak evidence from PAR-CLIP, PMID 20371350 (14):
ACOT9 AKIRIN1 CDC50A CEP55 DKK3 HELZ2 KSR2 MTRNR2L11 MTRNR2L3 RCBTB1 SLC6A17 SRSF2 YWHAH YY1

Weak evidence from PAR-CLIP, PMID 21572407 (7):
- ZFP36L2 (ZFP36 like 2 zinc finger CCCH-type)
- ZNF704 (zinc finger protein 704)
- TVP23C (trans-golgi network vesicle protein 23 homolog C)
- TVP23B (trans-golgi network vesicle protein 23 homolog B)
- MYORG (myogenesis regulating glycosidase)
- LHFPL3 (LHFPL tetraspan subfamily member 3)
- RBBP6 (RB binding protein 6, ubiquitin ligase)

Weak evidence from PAR-CLIP, PMID 22012620 (29):
AACS, ALDOA, BORCS5, CD226, DDTL, GPD1, IPO9, KLF13, LRRC38, MTRNR2L5, MTRNR2L7, OPRL1, P2RY2, PDE4C, PER1, PLEKHG5, PRXL2A, RIC8A, SMOC1, TGOLN2, THBS2, TNKS2, TSLP, UBE2N, UTRN,
WAPL, WLS, ZBTB46, ZNF770

Weak evidence from PAR-CLIP, PMID 22100165 (1):
ECE1

Weak evidence from PAR-CLIP, PMID 22291592 (5):
- SLC46A1 (solute carrier family 46 member 1)
- TRIM56 (tripartite motif containing 56)
- LGR5 (leucine rich repeat containing G protein-coupled receptor 5)
- TMEM81 (transmembrane protein 81)
- MRPL12 (mitochondrial ribosomal protein L12)

Weak evidence from PAR-CLIP, PMID 23446348 (3):
- KMO (kynurenine 3-monooxygenase)
- PHB2 (prohibitin 2)
- PNRC2 (proline rich nuclear receptor coactivator 2)

Weak evidence from PAR-CLIP, PMID 23592263 (7):
CDKN1B CHML DUSP2 IPPK RTBDN STIM1 TSPAN1

Weak evidence from PAR-CLIP, PMID 24398324 (1):
NAPEPLD

Weak evidence from PAR-CLIP, PMID 26701625 (4):
- C1RL (complement C1r subcomponent like)
- FBXL19 (F-box and leucine rich repeat protein 19)
- PYCR1 (pyrroline-5-carboxylate reductase 1)
- RTN3 (reticulon 3)

Weak evidence from PAR-CLIP, PMID 27292025 (3):
- NEURL4 (neuralized E3 ubiquitin protein ligase 4)
- RAP1GAP2 (RAP1 GTPase activating protein 2)
- SELENOW (selenoprotein W)

microRNA: hsa-miR-6793-3p
